O-Methylsterigmatocystin
KEGG compound C03686
Also called: 8-O-Methylsterigmatocystin

## Properties
- Formula: C19H14O6
- Exact mass: 338.0790
- Mol weight: 338.31

## Reactions
- S-Adenosyl-L-methionine + Sterigmatocystin <=> S-Adenosyl-L-homocysteine + O-Methylsterigmatocystin (R03111, EC 2.1.1.110)
- O-Methylsterigmatocystin + 2 [Reduced NADPH---hemoprotein reductase] + 2 Oxygen <=> Aflatoxin B1 + 2 [Oxidized NADPH---hemoprotein reductase] + H2O + Methanol + CO2 (R10319, EC 1.14.14.117, 1.14.13.175)
- O-Methylsterigmatocystin <=> Aflatoxin G1 (R10483)

## Pathways
- Aflatoxin biosynthesis (map00254)
- Metabolic pathways (map01100)
- Biosynthesis of secondary metabolites (map01110)

## Modules
- Aflatoxin biosynthesis, malonyl-CoA => aflatoxin B1 (M00937)

## Classification
- Lipids > PK  Polyketides > PK10 Aflatoxins and related substances

## Cross-references
- CAS: 17878-69-2
- PubChem: 6461
- ChEBI: 18171
- LIPIDMAPS: LMPK10000003
- KNApSAcK: C00023634
- J-GLOBAL: J86.123E
